rod shape-determining protein MreC
KEGG ortholog K03570
Symbol: mreC

[Functional classification]
- KEGG Orthology (KO) > Brite Hierarchies > Protein families: genetic information processing > Chromosome and associated proteins
- Chromosome and associated proteins > Prokaryotic type > Chromosome partitioning proteins > Other chromosome partitioning proteins

[Genes in model organisms]
- Escherichia coli K-12 MG1655: mreC
- Bacillus subtilis subsp. subtilis 168: mreC
- Pseudomonas aeruginosa PAO1: mreC

[Cross-references]
- COG: COG1792
- TC: 9.B.157.1

[References]
- Vats P et al. Assembly of the MreB-associated cytoskeletal ring of Escherichia coli. Mol Microbiol 72:170-82 (2009) doi:10.1111/j.1365-2958.2009.06632.x
- Wachi M et al. New mre genes mreC and mreD, responsible for formation of the rod shape of Escherichia coli cells. J Bacteriol 171:6511-6 (1989) PMID:2687239
